Subunit: INSL5
Organism: Homo sapiens

Complexes listed under this subunit:
1. INSL5 x2 [PDB; PDB:2kbc]
2. RLN3, INSL5 [PDB; PDB:2k1v]